2-cyano-N-((ethylamino)carbonyl)-2-(methoxyimino)acetamide
Rattus norvegicus, Comparative Toxicogenomics Database, MeSH C025644

Interactions in context:
- [2-cyano-N-((ethylamino)carbonyl)-2-(methoxyimino)acetamide co-treated with mancozeb] results in increased expression of GPT protein (PMID 37009748)
- Resveratrol inhibits the reaction [[2-cyano-N-((ethylamino)carbonyl)-2-(methoxyimino)acetamide co-treated with mancozeb] results in increased expression of GPT protein] (PMID 37009748)

Effects on cell and tissue processes:
- [2-cyano-N-((ethylamino)carbonyl)-2-(methoxyimino)acetamide co-treated with mancozeb] affects cholesterol metabolic process, in Serum (PMID 37009748)
- [[2-cyano-N-((ethylamino)carbonyl)-2-(methoxyimino)acetamide co-treated with mancozeb] affects cholesterol metabolic process] which results in increased abundance of Cholesterol, in Serum (PMID 37009748)
- Resveratrol inhibits the reaction [[[2-cyano-N-((ethylamino)carbonyl)-2-(methoxyimino)acetamide co-treated with mancozeb] affects cholesterol metabolic process] which results in increased abundance of Cholesterol], in Serum (PMID 37009748)
- [2-cyano-N-((ethylamino)carbonyl)-2-(methoxyimino)acetamide co-treated with mancozeb] affects glucose metabolic process, in Serum (PMID 37009748)
- [[2-cyano-N-((ethylamino)carbonyl)-2-(methoxyimino)acetamide co-treated with mancozeb] affects glucose metabolic process] which results in decreased abundance of Glucose, in Serum (PMID 37009748)
- Resveratrol inhibits the reaction [[[2-cyano-N-((ethylamino)carbonyl)-2-(methoxyimino)acetamide co-treated with mancozeb] affects glucose metabolic process] which results in decreased abundance of Glucose], in Serum (PMID 37009748)
- [2-cyano-N-((ethylamino)carbonyl)-2-(methoxyimino)acetamide co-treated with mancozeb] affects triglyceride metabolic process, in Serum (PMID 37009748)
- [[2-cyano-N-((ethylamino)carbonyl)-2-(methoxyimino)acetamide co-treated with mancozeb] affects triglyceride metabolic process] which results in increased abundance of Triglycerides, in Serum (PMID 37009748)
- Resveratrol inhibits the reaction [[[2-cyano-N-((ethylamino)carbonyl)-2-(methoxyimino)acetamide co-treated with mancozeb] affects triglyceride metabolic process] which results in increased abundance of Triglycerides], in Serum (PMID 37009748)
